Curated chemical-gene interactions, Comparative Toxicogenomics Database
Organism: Ixodida

Effects on cell and tissue processes:
- the compound affects gamma-aminobutyric acid signaling pathway (PMID 25688713)

Compound: Isoxazoles (MeSH D007555)
